Taffi2014 - Extension of metabolic reconstruction of Pseudomonas putida KT2440 with aerobic pathway of PCBs degradation (BioModels MODEL1407250000): Propanoate Metabolism
Organism: Pseudomonas putida
6 reactions and 5 genes.

1. acetyl-CoA synthase (propionate), EC 6.2.1.1
   ATP + CoA + Propionate (n-C3:0) => AMP + Propanoyl-CoA + Diphosphate  (cytoplasm)
   Genes: PP_2351
   Evidence: PMID 16876450

2. 2-methylcitrate synthase, EC 4.1.3.31
   H2O + Oxaloacetate + Propanoyl-CoA => 2-Methylcitrate + CoA + H+  (cytoplasm)
   Genes: PP_2335
   Evidence: PMID 16876450

3. 2-methylcitrate dehydratase, EC 4.2.1.79
   2-Methylcitrate => cis-2-Methylaconitate + H2O  (cytoplasm)
   Genes: PP_2338
   Evidence: PMID 16876450

4. 2-methylisocitrate dehydratase, EC 4.2.1.99
   cis-2-Methylaconitate + H2O <=> methylisocitrate  (cytoplasm)
   Genes: PP_2336
   Evidence: PMID 16876450

5. methylisocitrate lyase, EC 4.1.3.30
   methylisocitrate <=> Pyruvate + Succinate  (cytoplasm)
   Genes: PP_2334
   Evidence: PMID 16876450

6. 2-Oxobutanoate dehydrogenase, cytosolic, EC 1.2.7.2
   2-Oxobutanoate + CoA + NAD+ => CO2 + NADH + Propanoyl-CoA  (cytoplasm)
   Evidence: PMID 9190812